Organism: Mus musculus
Source: TRRUST v2
Content: regulatory links found by sentence-based text mining and checked by hand

Repressed targets (1):
- Cdkn1a (cyclin dependent kinase inhibitor 1A): PMID 17090534

Transcription factor: Sp5 (trans-acting transcription factor 5)
